Regulon: accB regulon
Species: Escherichia coli K-12 MG1655
Database: CoryneRegNet 7
Regulator gene: b3255, biotin carboxyl carrier protein

Repressed targets (2):
Operon starting at b3255
  - accB (b3255), biotin carboxyl carrier protein: experimental (RegulonDB)
  - accC (b3256), biotin carboxylase: experimental (RegulonDB)
